A human signalling or metabolic network element (an asterisk marks a variant)

Definition
EGFR* -> PLCG -> IP3 -> Ca2+ -> CALM == CAMK

Steps
1. EGFR* activates PLCG (PLCG1, PLCG2).
2. PLCG leads to IP3 (D-myo-Inositol 1, 4, 5-trisphosphate).
3. IP3 leads to Ca2+ (Calcium cation).
4. Ca2+ activates CALM (CALM1, CALM2, CALM3).
5. CALM forms a complex with CAMK (CAMK1, CAMK1D, CAMK1G, CAMK2A, CAMK2B, CAMK2D, CAMK2G, CAMK4).

Variants
  1956v1 (EGFR*)  EGFR amplification

Metabolites
  D-myo-Inositol 1,4,5-trisphosphate (C01245)
  Calcium cation (C00076)

Genes
  EGFR; epidermal growth factor receptor (GeneID 1956)
  PLCG1; phospholipase C gamma 1 (GeneID 5335)
  PLCG2; phospholipase C gamma 2 (GeneID 5336)
  CALM1; calmodulin 1 (GeneID 801)
  CALM2; calmodulin 2 (GeneID 805)
  CALM3; calmodulin 3 (GeneID 808)
  CAMK1; calcium/calmodulin dependent protein kinase I (GeneID 8536)
  CAMK1D; calcium/calmodulin dependent protein kinase ID (GeneID 57118)
  CAMK1G; calcium/calmodulin dependent protein kinase IG (GeneID 57172)
  CAMK2A; calcium/calmodulin dependent protein kinase II alpha (GeneID 815)
  CAMK2B; calcium/calmodulin dependent protein kinase II beta (GeneID 816)
  CAMK2D; calcium/calmodulin dependent protein kinase II delta (GeneID 817)
  CAMK2G; calcium/calmodulin dependent protein kinase II gamma (GeneID 818)
  CAMK4; calcium/calmodulin dependent protein kinase IV (GeneID 814)

Name of this network: Amplified EGFR to PLCG-CAMK signaling pathway
KEGG network element N00027, Homo sapiens
Type: Variant

Network maps
  Glioma (nt06273)
  Calcium signaling (cancer) (nt06220)

Pathways
  Glioma (hsa05214)

Diseases
  Glioma (H00042)

References
  Bansal K et al. Molecular biology of human gliomas. Technol Cancer Res Treat 5:185-94 (2006) doi:10.1177/153303460600500302
  Kapoor GS and O'Rourke DM. Mitogenic signaling cascades in glial tumors. Neurosurgery 52:1425-34; discussion 1434-5 (2003) doi:10.1227/01.NEU.0000065135.28143.39
  Khoshyomn S et al. Inhibition of phospholipase C-gamma1 activation blocks glioma cell motility and invasion of fetal rat brain aggregates. Neurosurgery 44:568-77 (1999) doi:10.1097/00006123-199903000-00073
